Response of endothelial cells to shear stress

Organism: Homo sapiens
Source: Reactome R-HSA-9860931; GO: cellular response to endogenous stimulus (GO:0071495)

Part of: Cellular responses to mechanical stimuli
Child pathways:
- High laminar flow shear stress activates signaling by PIEZO1 and PECAM1:CDH5:KDR in endothelial cells
- Turbulent (oscillatory, disturbed) flow shear stress activates signaling by PIEZO1 and integrins in endothelial cells

Vascular endothelial cells experience shear stress produced by the flow of blood across their apical surfaces. Different types of shear stress have been identified based on the type of flow and the response of the endothelial cells: low volume laminar flow, high volume laminar flow, and turbulent (disturbed, oscillatory) flow (reviewed in Davis et al. 2023, Rahaman et al. 2023, Lim and Harraz 2024). A key difference between the responses of cells to the different types of flow is the absence or presence of inflammation (reviewed in Davis et al. 2023, Wang et al. 2023). Whereas high volume laminar flow produces vasodilation and cytoskeletally based streamlining without inflammation, both turbulent flow and low volume laminar flow activate the inflammatory NF-kB and YAP1 pathways.
All types of flow activate the mechanosensitive cation channel PIEZO1, resulting in an influx of calcium ions (Li et al. 2014, reviewed in Fang et al. 2021, Davis et al. 2023, Xiao et al. 2023). Calcium binds and activates the Calpain2 protease complex which acts on cytoskeletal proteins near the inner face of the plasma membrane, causing alterations to the morphology of the cell (Miyazaki et al. 2020). In the case of high volume laminar flow, cells become ellipsoid with their long axes parallel with the flow of blood.
In addition to optimization of cell shape, high volume laminar flow activates AKT1 via ligand-independent KDR (VEGFR2) signaling, ATP-dependent P2RY2 signaling, and Adrenomedullin (ADM) signaling (Tzima et al. 2005, Wang et al. 2015, Iring et al. 2019, reviewed in Xiao et al. 2023). AKT1 and other kinases then phosphorylate NOS3 (eNOS), resulting in increased production of nitric oxide and vasodilation (Dimmeler et al. 1999, Jin et al. 2021). High volume laminar flow is thus atheroprotective.
In contrast, turbulent flow activates signaling by integrin alpha5:beta1 (ITGA5:ITGB1) that causes the phosphodiesterase PDE4D5 to hydrolyze cAMP (Yun et al. 2016) and the phosphatase PP2A to dephosphorylate and hence activate the transcription factor YAP1 (Jiang et al. 2021). YAP1 positively regulates expression of pro-inflammatory genes. Also during turbulent flow, Focal adhesion kinase (PTK2, FAK) is activated by phosphorylation and causes phosphorylation and nuclear translocation of the pro-inflammatory transcription factor complex NF-kB (Albarrán-Juárez et al. 2018).
PMID: 37225873, 37595342, 37163659, 34499618, 25119035, 10376603, 34055807, 27595237, 33422128, 26168216, 17596297, 33543538, 37615786, 36603156, 31205027, 30194266, 16163360, 37863105

Members (sub-pathways included) (92): ABL1, ADCY1, ADCY2, ADCY3, ADCY4, ADCY5, ADCY6, ADCY7, ADCY8, ADCY9, ADM, AKT1, ANXA2, CALCRL, CALM1, CAPN2, CAPNS1, CAPNS2, CDH5, CHUK, CTNNB1, FLT4, FYN, GNA11, GNAQ, GNAS, GNB1, GNB2, GNB3, GNB4, GNB5, GNG10, GNG11, GNG12, GNG13, GNG2, GNG3, GNG4, GNG5, GNG7, GNG8, GNGT1, GNGT2, IKBKB, IKBKE, IKBKG, ITGA5, ITGAV, ITGB1, ITGB3, KDR, MAPKAP1, MLST8, MMP14, MTOR, NFKB1, NFKBIA, NLRP3, NOS3, P2RY2, PANX1, PDE4D, PDPK1, PECAM1, PIEZO1, PIK3CA, PIK3CB, PIK3CD, PIK3R2, PKN2, PPP2CA, PPP2R1A, PPP2R1B, PPP2R2A, PRKACA, PRKACB, PRKACG, PRKAR1A, PRKAR1B, PRKAR2A, PRKAR2B, PRR5, PTK2, PTPN1, RAMP2, RELA, RICTOR, STAT1, TLN1, TRPV4, VCL, YAP1